Receptor: Nr1d2
Organism: Mus musculus
Protein name: Nuclear receptor subfamily 1 group D member 2

Ligands in cell-cell communication lists:
- Heme: listed by MEBOCOST; metabolite nuclear receptor